(3E,5Z,8Z)-tetradecatrienoyl-CoA = (2E,4E,8Z)-tetradecatrienoyl-CoA
Rhea reaction RHEA:84515

Left side:
- (3E,5Z,8Z)-tetradecatrienoyl-CoA [(3E,5Z,8Z)-tetradecatrienoyl-CoA(4−)]: CHEBI:233828; formula C35H52N7O17P3S, charge -4; SMILES CCCCC/C=C\C/C=C\C=C\CC(=O)SCCNC(=O)CCNC(=O)[C@H](O)C(C)(C)COP(=O)([O-])OP(=O)([O-])OC[C@H]1O[C@@H](n2cnc3c(N)ncnc32)[C@H](O)[C@@H]1OP(=O)([O-])[O-]
Right side:
- (2E,4E,8Z)-tetradecatrienoyl-CoA [(2E,4E,8Z)-tetradecatrienoyl-CoA(4−)]: CHEBI:233829; formula C35H52N7O17P3S, charge -4; SMILES CCCCC/C=C\CC/C=C/C=C/C(=O)SCCNC(=O)CCNC(=O)[C@H](O)C(C)(C)COP(=O)([O-])OP(=O)([O-])OC[C@H]1O[C@@H](n2cnc3c(N)ncnc32)[C@H](O)[C@@H]1OP(=O)([O-])[O-]
Reaction SMILES (left to right): CCCCC/C=C\C/C=C\C=C\CC(=O)SCCNC(=O)CCNC(=O)[C@H](O)C(C)(C)COP(=O)([O-])OP(=O)([O-])OC[C@H]1O[C@@H](N2C=NC3=C2N=CN=C3N)[C@H](O)[C@@H]1OP(=O)([O-])[O-]>>CCCCC/C=C\CC/C=C/C=C/C(=O)SCCNC(=O)CCNC(=O)[C@H](O)C(C)(C)COP(=O)([O-])OP(=O)([O-])OC[C@H]1O[C@@H](N2C=NC3=C2N=CN=C3N)[C@H](O)[C@@H]1OP(=O)([O-])[O-]
Status: preliminary, chemically balanced.
Gene Ontology function: GO:0051750 delta(3,5)-delta(2,4)-dienoyl-CoA isomerase activity
Comment: Inferred from experimental evidence in parent RHEA:45240.
Specific form of: a (3E,5Z)-dienoyl-CoA = a (2E,4E)-(5,6-saturated)-dienoyl-CoA (RHEA:45240)

Enzymes curated in Swiss-Prot (3 proteins, 3 organisms):
- Homo sapiens (Human): ECH1, Delta(3,5)-Delta(2,4)-dienoyl-CoA isomerase, mitochondrial (Q13011; physiological direction left-to-right; curator inference; PMID:26474213)
- Mus musculus (Mouse): Ech1, Delta(3,5)-Delta(2,4)-dienoyl-CoA isomerase, mitochondrial (O35459; physiological direction left-to-right; by similarity)
- Rattus norvegicus (Rat): Ech1, Delta(3,5)-Delta(2,4)-dienoyl-CoA isomerase, mitochondrial (Q62651; physiological direction left-to-right; curator inference; PMID:11278886, PMID:9417087)

Literature: PMID:10760462, PMID:26474213
